# 2-Amino-4,6-dinitrotoluene + 3 NADH + 3 H+ <=> 2,6-Diamino-4-nitrotoluene + 3 NAD+ + 2 H2O
KEGG reaction R08044

Equation
2-Amino-4,6-dinitrotoluene + 3 NADH + 3 H+ <=> 2,6-Diamino-4-nitrotoluene + 3 NAD+ + 2 H2O

Compounds
* H2O (C00001, H2O)
* NAD+ (C00003, C21H28N7O14P2)
* NADH (C00004, C21H29N7O14P2)
* H+ (C00080, H)
* 2-Amino-4,6-dinitrotoluene (C16395, C7H7N3O4)
* 2,6-Diamino-4-nitrotoluene (C16397, C7H9N3O2)

Substrate-product pairs
* NAD+ / NADH (RC00001)
* 2-Amino-4,6-dinitrotoluene / 2,6-Diamino-4-nitrotoluene (RC01333)

Pathways
* Nitrotoluene degradation (map00633)
* Microbial metabolism in diverse environments (map01120)

Enzymes
* (EC 1.7.1.-)

Comment
* nitroreductase
